Regulator: BAS1
Species: Saccharomyces cerevisiae S288C
Database: Saccharomyces Genome Database
Regulator gene: YKR099W, Bas1p

Targets (133):
- RDN25-1, 25S ribosomal RNA: microarray RNA expression level
- ERP2 (YAL007C), Erp2p: microarray RNA expression level
- GCV3 (YAL044C), glycine decarboxylase subunit H: chromatin immunoprecipitation-chip, cellular response to heat; chromatin immunoprecipitation-chip; microarray RNA expression level
- BDH1 (YAL060W), (R,R)-butanediol dehydrogenase: chromatin immunoprecipitation-chip
- ADE1 (YAR015W), phosphoribosylaminoimidazolesuccinocarboxamide synthase: microarray RNA expression level
- KIN3 (YAR018C), serine/threonine protein kinase KIN3: microarray RNA expression level
- SWH1 (YAR042W), oxysterol-binding protein related protein SWH1: microarray RNA expression level
- YBL005W-A, gag protein: microarray RNA expression level
- YBL005W-B, gag-pol fusion protein: microarray RNA expression level
- HHT1 (YBR010W), histone H3: microarray RNA expression level
- YBR012W-A, gag protein: microarray RNA expression level
- YBR012W-B, gag-pol fusion protein: microarray RNA expression level
- PHO5 (YBR093C), acid phosphatase PHO5: microarray RNA expression level
- TSC10 (YBR265W), 3-dehydrosphinganine reductase: microarray RNA expression level
- YCL020W, gag protein: microarray RNA expression level
- HIS4 (YCL030C), trifunctional histidinol dehydrogenase/phosphoribosyl-AMP cyclohydrolase/phosphoribosyl-ATP diphosphatase: chromatin immunoprecipitation-chip; microarray RNA expression level
- CHA1 (YCL064C), L-serine/L-threonine ammonia-lyase CHA1: microarray RNA expression level
- CIT2 (YCR005C), citrate (Si)-synthase CIT2: microarray RNA expression level
- RPS16B (YDL083C), 40S ribosomal protein uS9 RPS16B: microarray RNA expression level
- GCV1 (YDR019C), glycine decarboxylase subunit T: chromatin immunoprecipitation-chip, cellular response to heat; microarray RNA expression level
- YDR034C-C, gag protein: microarray RNA expression level
- YDR034C-D, gag-pol fusion protein: microarray RNA expression level
- RSM10 (YDR041W), mitochondrial 37S ribosomal protein uS10m RSM10: chromatin immunoprecipitation-chip, cellular response to heat
- YDR098C-A, gag protein: microarray RNA expression level
- YDR170W-A, gag protein: microarray RNA expression level
- YDR210W-A, gag protein: microarray RNA expression level
- HTA1 (YDR225W), histone H2A: microarray RNA expression level
- YDR239C, uncharacterized protein: microarray RNA expression level
- YDR261C-C, gag protein: microarray RNA expression level
- YDR261W-A, gag protein: microarray RNA expression level
- YDR316W-B, gag-pol fusion protein: microarray RNA expression level
- YDR365W-A, gag protein: microarray RNA expression level
- HPT1 (YDR399W), hypoxanthine phosphoribosyltransferase: microarray RNA expression level
- ADE8 (YDR408C), phosphoribosylglycinamide formyltransferase: chromatin immunoprecipitation-chip
- SIZ1 (YDR409W), SUMO ligase SIZ1: chromatin immunoprecipitation-chip
- YDR444W, putative hydrolase: microarray RNA expression level
- HIS1 (YER055C), ATP phosphoribosyltransferase: microarray RNA expression level
- MET6 (YER091C), 5-methyltetrahydropteroyltriglutamate-homocysteine S-methyltransferase: chromatin immunoprecipitation-chip
- IES5 (YER092W), Ies5p: chromatin immunoprecipitation-chip, cellular response to heat; chromatin immunoprecipitation-chip
- RPS26B (YER131W), 40S ribosomal protein eS26 RPS26B: microarray RNA expression level
- YER137C-A, gag protein: microarray RNA expression level
- YER138C, gag-pol fusion protein: microarray RNA expression level
- YER159C-A, gag protein: microarray RNA expression level
- YFL002W-A, gag-pol fusion protein: microarray RNA expression level
- YFL002W-B, gag protein: microarray RNA expression level
- HSP12 (YFL014W), lipid-binding protein HSP12: microarray RNA expression level
- STR3 (YGL184C), cystathionine beta-lyase STR3: chromatin immunoprecipitation-chip
- TPN1 (YGL186C), Tpn1p: chromatin immunoprecipitation-chip
- ADE5,7 (YGL234W), bifunctional aminoimidazole ribotide synthase/glycinamide ribotide synthase: chromatin immunoprecipitation-chip; microarray RNA expression level
- MTO1 (YGL236C), tRNA modification protein MTO1: chromatin immunoprecipitation-chip
- YGR027W-A, gag protein: microarray RNA expression level
- YGR038C-A, gag protein: microarray RNA expression level
- ADE6 (YGR061C), phosphoribosylformylglycinamidine synthase: chromatin immunoprecipitation-chip
- YGR161C-C, gag protein: microarray RNA expression level
- YGR161W-A, gag protein: microarray RNA expression level
- YGR161W-B, gag-pol fusion protein: microarray RNA expression level
- ADE3 (YGR204W), trifunctional formate-tetrahydrofolate ligase/methenyltetrahydrofolate cyclohydrolase/methylenetetrahydrofolate dehydrogenase ADE3: chromatin immunoprecipitation-chip; microarray RNA expression level
- YHR214C-C, gag protein: microarray RNA expression level
- MMF1 (YIL051C), isoleucine biosynthesis protein MMF1: microarray RNA expression level
- HIS5 (YIL116W), histidinol-phosphate transaminase: chromatin immunoprecipitation-chip, cellular response to heat; microarray RNA expression level
- LCB3 (YJL134W), sphinganine kinase LCB3: microarray RNA expression level
- ILV3 (YJR016C), dihydroxy-acid dehydratase ILV3: microarray RNA expression level
- YJR026W, gag protein: microarray RNA expression level
- YJR027W, gag-pol fusion protein: microarray RNA expression level
- YJR028W, gag protein: microarray RNA expression level
- YJR029W, gag-pol fusion protein: microarray RNA expression level
- CBF1 (YJR060W), Cbf1p: microarray RNA expression level
- BAT2 (YJR148W), branched-chain-amino-acid transaminase BAT2: microarray RNA expression level
- YKL030W: microarray RNA expression level
- PHD1 (YKL043W), Phd1p: microarray RNA expression level
- YKL097C, uncharacterized protein: microarray RNA expression level
- URA1 (YKL216W), dihydroorotate dehydrogenase: microarray RNA expression level
- JEN1 (YKL217W), monocarboxylate/H+ symporter: chromatin immunoprecipitation-chip
- SRY1 (YKL218C), threo-3-hydroxy-L-aspartate ammonia-lyase SRY1: chromatin immunoprecipitation-chip
- TRZ1 (YKR079C), tRNase Z: chromatin immunoprecipitation-chip
- MTD1 (YKR080W), methylenetetrahydrofolate dehydrogenase (NAD(+)): chromatin immunoprecipitation-chip, cellular response to heat; chromatin immunoprecipitation-chip; microarray RNA expression level
- LMO1 (YLL007C), Lmo1p: microarray RNA expression level
- MNL2 (YLR057W), putative mannosidase MNL2: chromatin immunoprecipitation-chip
- SHM2 (YLR058C), glycine hydroxymethyltransferase SHM2: chromatin immunoprecipitation-chip, cellular response to heat; chromatin immunoprecipitation-chip; microarray RNA expression level
- REX2 (YLR059C), Rex2p: chromatin immunoprecipitation-chip
- FRS1 (YLR060W), phenylalanine--tRNA ligase subunit beta: chromatin immunoprecipitation-chip
- ALT1 (YLR089C), alanine transaminase ALT1: microarray RNA expression level
- YLR157C-A, gag protein: microarray RNA expression level
- RRT15 (YLR162W-A), Rrt15p: microarray RNA expression level
- YLR227W-A, gag protein: microarray RNA expression level
- YLR256W-A, gag protein: microarray RNA expression level
- DIC1 (YLR348C), Dic1p: microarray RNA expression level
- YLR349W: microarray RNA expression level
- ILV5 (YLR355C), ketol-acid reductoisomerase: microarray RNA expression level
- ADE13 (YLR359W), adenylosuccinase ADE13: chromatin immunoprecipitation-chip; microarray RNA expression level
- YLR410W-A, gag protein: microarray RNA expression level
- YLR410W-B, gag-pol fusion protein: microarray RNA expression level
- URA4 (YLR420W), dihydroorotase: microarray RNA expression level
- YML039W, gag-pol fusion protein: microarray RNA expression level
- YML040W, gag protein: microarray RNA expression level
- YML045W, gag-pol fusion protein: microarray RNA expression level
- YML045W-A, gag protein: microarray RNA expression level
- YMR045C, gag-pol fusion protein: microarray RNA expression level
- YMR050C, gag-pol fusion protein: microarray RNA expression level
- YMR051C, gag protein: microarray RNA expression level
- ADE17 (YMR120C), bifunctional phosphoribosylaminoimidazolecarboxamide formyltransferase/IMP cyclohydrolase ADE17: chromatin immunoprecipitation-chip; microarray RNA expression level
- HSC82 (YMR186W), Hsp90 family chaperone HSC82: chromatin immunoprecipitation-chip
- MRPS17 (YMR188C), mitochondrial 37S ribosomal protein uS17m MRPS17: chromatin immunoprecipitation-chip, cellular response to heat; chromatin immunoprecipitation-chip
- GCV2 (YMR189W), glycine decarboxylase subunit P: chromatin immunoprecipitation-chip, cellular response to heat; chromatin immunoprecipitation-chip; microarray RNA expression level
- ZRC1 (YMR243C), Zn(2+) transporter ZRC1: chromatin immunoprecipitation-chip
- ADG3 (YMR244W), SUN family beta-glucan-binding protein ADG3: chromatin immunoprecipitation-chip
- ADE4 (YMR300C), amidophosphoribosyltransferase: chromatin immunoprecipitation-chip
- NCE103 (YNL036W), carbonate dehydratase NCE103: microarray RNA expression level
- YNL054W-A, gag protein: microarray RNA expression level
- YGP1 (YNL160W), Ygp1p: microarray RNA expression level
- ADE12 (YNL220W), adenylosuccinate synthase: microarray RNA expression level
- YNL284C-A, gag protein: microarray RNA expression level
- CIT1 (YNR001C), citrate (Si)-synthase CIT1: microarray RNA expression level
- GPD2 (YOL059W), glycerol-3-phosphate dehydrogenase (NAD(+)) GPD2: microarray RNA expression level
- YOL103W-A, gag protein: microarray RNA expression level
- YOL103W-B, gag-pol fusion protein: microarray RNA expression level
- MDH2 (YOL126C), malate dehydrogenase MDH2: microarray RNA expression level
- RIB4 (YOL143C), lumazine synthase RIB4: microarray RNA expression level
- ADE2 (YOR128C), phosphoribosylaminoimidazole carboxylase ADE2: chromatin immunoprecipitation-chip, cellular response to heat; chromatin immunoprecipitation-chip
- SER1 (YOR184W), O-phospho-L-serine:2-oxoglutarate transaminase: microarray RNA expression level
- YOR192C-A, gag protein: microarray RNA expression level
- YOR192C-B, gag-pol fusion protein: microarray RNA expression level
- HRK1 (YOR267C), putative serine/threonine protein kinase HRK1: chromatin immunoprecipitation-chip
- PAC1 (YOR269W), Pac1p: chromatin immunoprecipitation-chip
- FSH3 (YOR280C), putative serine hydrolase: chromatin immunoprecipitation-chip, cellular response to heat
- ALD6 (YPL061W), aldehyde dehydrogenase (NADP(+)) ALD6: microarray RNA expression level
- COA2 (YPL189C-A), Coa2p: chromatin immunoprecipitation-chip, cellular response to heat
- YPL197C: microarray RNA expression level
- HSP82 (YPL240C), Hsp90 family chaperone HSP82: microarray RNA expression level
- YPL257W-A, gag protein: microarray RNA expression level
- YPL257W-B, gag-pol fusion protein: microarray RNA expression level
- PDH1 (YPR002W), putative 2-methylcitrate dehydratase: microarray RNA expression level
- YPR158W-A, gag protein: microarray RNA expression level
